2-amino-3-ketobutyrate CoA ligase (2-amino-3-ketobutyrate coenzyme A ligase, kbl, UniProt P0AB77)

Organism: Escherichia coli K-12
Cofactors: Pyridoxal 5'-phosphate
EC: 2.3.1.29
Copies in the complex: 2

Reactions catalysed:
L-2-Amino-3-oxobutanoic acid + Coenzyme A => Acetyl-CoA + Glycine

Regulation:
Aminomalonic acid inhibits (-) 2-amino-3-ketobutyrate CoA ligase

Function:
Involved in glycine C-acetyltransferase activity. Catalyzes the cleavage of 2-amino-3-ketobutyrate to glycine and acetyl-CoA.